Pyridoxal 5'-phosphate biosynthesis in Ignicoccus hospitalis (strain KIN4/I / DSM 18386 / JCM 14125)

Class: Cofactor biosynthesis

Member: Pyridoxal 5'-phosphate synthase subunit PdxT, gene pdxT (Igni_0155), UniProt A8A8T7, EC 4.3.3.6, 3.5.1.2
  aldehydo-D-ribose 5-phosphate + D-glyceraldehyde 3-phosphate + L-glutamine = pyridoxal 5'-phosphate + L-glutamate + phosphate + 3 H2O + H(+) [RHEA:31507]
  L-glutamine + H2O = L-glutamate + NH4(+) [RHEA:15889]
  Function: Catalyzes the hydrolysis of glutamine to glutamate and ammonia as part of the biosynthesis of pyridoxal 5'-phosphate. The resulting ammonia molecule is channeled to the active site of PdxS.
  Evidence for the pathway: by sequence model
